Pantothenate and CoA biosynthesis in an organism that the file does not name
Subsystem of OptFlux repository model iCyn731, a genome-scale metabolic model of an organism that the file does not name. It holds 10 reactions and 9 genes.
The model file names no subsystems; reactions are grouped by the subsystem or pathway that their identifiers have in BiGG, VMH, KEGG or MetaCyc, so a group may be only a fragment of its pathway.

reaction | equation | compartment | EC | gene rule | PMID
rxn00003: 2-Acetolactate pyruvate-lyase (carboxylating) | CO2 + ALCTT <=> 2 Pyruvate + H+ | cytosol | 2.2.1.6 | Cyan7425_2710 and Cyan7425_0544 and Cyan7425_0719 | -
rxn12510: ATP:pantothenate 4'-phosphotransferase | ATP + PAN => ADP + 4-phosphopantothenate | cytosol | 2.7.1.33 | Cyan7425_4022 | -
rxn09177: phosphopantothenate-cysteine ligase | CTP + L-Cysteine + 4-phosphopantothenate => PPi + CMP + (R)-4'-Phosphopantothenoyl-L-cysteine | cytosol | 6.3.2.5 | Cyan7425_1385 | -
rxn02341: N-[(R)-4'-Phosphopantothenoyl]-L-cysteine carboxy-lyase | H+ + (R)-4'-Phosphopantothenoyl-L-cysteine => CO2 + Phosphopantetheine | cytosol | 4.1.1.36 | Cyan7425_1385 | -
rxn02175: ATP:pantetheine-4'-phosphate adenylyltransferase | H+ + ATP + Phosphopantetheine <=> PPi + Dephospho-CoA | cytosol | 2.7.7.3 | Cyan7425_3308 | -
rxn00100: ATP:dephospho-CoA 3'-phosphotransferase | ATP + Dephospho-CoA => ADP + CoA | cytosol | 2.7.1.24 | Cyan7425_3790 | -
rxn12512: (R)-4'-Phosphopantothenate:L-cysteine ligase | ATP + L-Cysteine + 4-phosphopantothenate => PPi + AMP + (R)-4'-Phosphopantothenoyl-L-cysteine | cytosol | 6.3.2.5 | Cyan7425_1385 | -
rxn00898: 2,3-Dihydroxy-3-methylbutanoate hydro-lyase | 2,3-Dihydroxy-isovalerate => H2O + 3-Methyl-2-oxobutanoate | cytosol | 4.2.1.9 | Cyan7425_0847 | -
rxn00912: 5,10-Methylenetetrahydrofolate:3-methyl-2-oxobutanoate | H2O + 5-10-Methylenetetrahydrofolate + 3-Methyl-2-oxobutanoate => Tetrahydrofolate + 2-Dehydropantoate | cytosol | 2.1.2.11 | Cyan7425_4162 | -
rxn01790: (R)-Pantoate:NADP+ 2-oxidoreductase | H+ + NADPH + 2-Dehydropantoate => NADP + Pantoate | cytosol | 1.1.1.169 | - | -

Genes: Cyan7425_2710, Cyan7425_0544, Cyan7425_0719, Cyan7425_3790, Cyan7425_4162, Cyan7425_3308, Cyan7425_1385, Cyan7425_4022, Cyan7425_0847